MUC1: A Novel Metabolic Master Regulator
MUC1: A Novel Metabolic Master Regulator. Kamiya Mehla, et al. Biochim Biophys Acta. ;1845(2):126-135. PMC4045475, F1

MUC1 regulates glycolytic flux by activating multiple signaling pathways, such as PI3K/Akt/mTOR, p53, and HIF-1α that regulate transcription of glycolytic genes. Under glucose-deprived conditions, MUC1 activates AMPK that facilitates survival by inducing autophagy. The interaction of MUC1 with RTKs increases RTK membrane stability. Thus, the complex facilitates signaling downstream of RTK, which can modulate PKM2 activity transcriptional activation of glycolytic genes. Reciprocally, RTKs phosphorylate MUC1 and facilitate signaling downstream of MUC1. MUC1 also directly interacts with glycolytic enzymes like PKM2 to modulate the carbon flux. As a net result of the changes in gene expression and enzymatic activities, carbon flux to glycolysis is enhanced, whereas carbon flux to TCA cycle is decreased. MUC1-regulated genes/enzymes are indicated in blue. Abbreviations in the figure include the following: glucose transporter (GLUT), pentose phosphate pathway (PPP), phosphoglucomutase (PGM), pyruvate kinase isozyme M2 (PKM2), acetyl coenzyme A (AcCoA), pyruvate dehydrogenase (PDH), pyruvate dehydrogenase kinase 1 (PDK1), monocarboxylate transporter 1 (MCT1), 5′-adenosine monophosphate-activated protein kinase (AMPK), tuberous sclerosis (TSC), α-ketoglutarate (α-KG), solute carrier family 1 member 5 (SLC1A5), insulin-like growth factor 1 (IGF-1), receptor tyrosine kinase (RTK), phosphoinositide 3 kinase (PI3K), phosphatase and tensin homolog (PTEN), tricarboxylic acid cycle (TCA cycle), fatty acid (FA), mammalian target of rapamycin complex 1 (mTORC1) and electron transport chain (ETC).

Candidate Homo sapiens genes, from OCR of the figure and alias matching: MUC1, TSC2, TSC1, TIGAR, MDM2, PDK1, FAT1, CD36, GLS2, SLC1A5
Candidate Mus musculus genes, from OCR of the figure and alias matching: Muc1, Tsc2, Tsc1, Tigar, Mdm2, mct1, Pdk1, fa, Fat1, Cd36, Gls2, Slc1a5
